Organism: Homo sapiens
Source: CollecTRI2
Regulator class: DNA-binding transcription factor
Content: signed links from curated resources and from text mining of abstracts (ExTRI2); counts in brackets are statements of an increase or a decrease

Activated targets (87):
- YAP1 (Yes1 associated transcriptional regulator): ExTRI2; PMID 35780183
- PTGES (prostaglandin E synthase): ExTRI2, TRRUST (6 up, 0 down); PMID 19115247
- NPPA (natriuretic peptide A): ExTRI2 (3 up, 0 down); PMID 23434587, 32101357
- IGF1 (insulin like growth factor 1): ExTRI2; PMID 36174767
- HTT (huntingtin): ExTRI2; PMID 31040226
- TGFB1 (transforming growth factor beta 1): ExTRI2 (2 up, 0 down); PMID 35847036, 32550152
- PINK1 (PTEN induced kinase 1): ExTRI2; PMID 34276308
- ATG7 (autophagy related 7): ExTRI2; PMID 34276308
- MAP1LC3B (microtubule associated protein 1 light chain 3 beta): ExTRI2; PMID 34276308
- PGP (phosphoglycolate phosphatase): ExTRI2; PMID 25395162
- GADD45A (growth arrest and DNA damage inducible alpha): ExTRI2 (5 up, 0 down); PMID 23941879
- NCOR1 (nuclear receptor corepressor 1): ExTRI2; PMID 35439761
- BNIP3 (BCL2 interacting protein 3): ExTRI2; PMID 34276308
- SLC39A4 (solute carrier family 39 member 4): ExTRI2; PMID 38217540
- CDKN2C (cyclin dependent kinase inhibitor 2C): ExTRI2; PMID 17999998
- DDIT4 (DNA damage inducible transcript 4): ExTRI2 (4 up, 0 down); PMID 31914654, 35680564
- NR3C2 (nuclear receptor subfamily 3 group C member 2): ExTRI2; PMID 26305553
- TRIM72 (tripartite motif containing 72): ExTRI2; PMID 35170869
- SNCA (synuclein alpha): ExTRI2 (4 up, 0 down); PMID 37190635
- IFITM3 (interferon induced transmembrane protein 3): ExTRI2; PMID 31757810
- MAPK8 (mitogen-activated protein kinase 8): ExTRI2; PMID 31708743
- MUSK (muscle associated receptor tyrosine kinase): ExTRI2; PMID 17873280
- TGFBR1 (transforming growth factor beta receptor 1): ExTRI2; PMID 33663609
- EGR1 (early growth response 1): ExTRI2 (2 up, 0 down); PMID 19115247
- ISG15 (ISG15 ubiquitin like modifier): ExTRI2; PMID 31757810
- HAS2 (hyaluronan synthase 2): ExTRI2; PMID 34235979
- CASP3 (caspase 3): ExTRI2 (2 up, 0 down); PMID 30134825, 35847036
- ACAN (aggrecan): ExTRI2 (6 up, 0 down); PMID 25515592, 31310910, 25424126, 34980076
- RAI1 (retinoic acid induced 1): ExTRI2; PMID 30848064, 20691407
- WNT5A (Wnt family member 5A): ExTRI2; PMID 33000215
- NANOG (Nanog homeobox): ExTRI2; PMID 30226605
- FOXM1 (forkhead box M1): ExTRI2; PMID 37769062
- PAX7 (paired box 7): ExTRI2; PMID 25205686
- MYOG (myogenin): ExTRI2 (3 up, 0 down); PMID 34276308, 19109424, 30427927, 23941879, 31461843, 17873280, 33600278
- FBXO32 (F-box protein 32): ExTRI2; PMID 34276308
- MTSS1 (MTSS I-BAR domain containing 1): ExTRI2; PMID 32726753
- AR (androgen receptor): ExTRI2 (2 up, 2 down); PMID 21242980, 14576337, 17885209
- EPHA2 (EPH receptor A2): ExTRI2 (3 up, 0 down); PMID 36544821
- CALCR (calcitonin receptor): ExTRI2; PMID 36156247
- ADAMTS4 (ADAM metallopeptidase with thrombospondin type 1 motif 4): ExTRI2; PMID 25515592
- ADAMTS5 (ADAM metallopeptidase with thrombospondin type 1 motif 5): ExTRI2; PMID 25515592
- CXCL8 (C-X-C motif chemokine ligand 8): ExTRI2; PMID 27489081
- TRIM63 (tripartite motif containing 63): ExTRI2 (2 up, 1 down); PMID 34276308, 33600278
- COL1A2 (collagen type I alpha 2 chain): ExTRI2 (3 up, 0 down); PMID 33309320
- CHRNA4 (cholinergic receptor nicotinic alpha 4 subunit): ExTRI2; PMID 17873280
- ACTA1 (actin alpha 1, skeletal muscle): ExTRI2 (5 up, 0 down); PMID 19700647, 17610967, 27571418, 34235979, 28336812
- ATG3 (autophagy related 3): ExTRI2; PMID 30867818
- BAX (BCL2 associated X, apoptosis regulator): ExTRI2 (4 up, 0 down); PMID 23925573, 33019979, 35847036
- COL2A1 (collagen type II alpha 1 chain): ExTRI2 (2 up, 0 down); PMID 34980076
- MYH2 (myosin heavy chain 2): ExTRI2; PMID 19109424
- SOX2 (SRY-box transcription factor 2): ExTRI2; PMID 30226605
- ALKBH5 (alkB homolog 5, RNA demethylase): ExTRI2; PMID 37149664
- DNAJB8 (DnaJ heat shock protein family (Hsp40) member B8): ExTRI2; PMID 20159555
- PPM1E (protein phosphatase, Mg2+/Mn2+ dependent 1E): ExTRI2; PMID 35132916
- COL1A1 (collagen type I alpha 1 chain): ExTRI2; PMID 34235979
- MAP1LC3A (microtubule associated protein 1 light chain 3 alpha): ExTRI2; PMID 30134825
- HIF1A (hypoxia inducible factor 1 subunit alpha): ExTRI2 (7 up, 1 down); PMID 19071119, 26910835, 16951198, 32354322, 34359722, 21917920, 28319066, 23149916 and 1 more
- EGFR (epidermal growth factor receptor): ExTRI2 (3 up, 0 down); PMID 28776259
- ID4 (inhibitor of DNA binding 4): ExTRI2; PMID 27302061
- MAP3K5 (mitogen-activated protein kinase kinase kinase 5): ExTRI2 (3 up, 0 down); PMID 33691773
- PCNA (proliferating cell nuclear antigen): ExTRI2; PMID 31552187
- TET2 (tet methylcytosine dioxygenase 2): ExTRI2; PMID 32726753
- HK2 (hexokinase 2): ExTRI2; PMID 32519437
- IGHE (immunoglobulin heavy constant epsilon): ExTRI2; PMID 36301023
- ABCB1 (ATP binding cassette subfamily B member 1): ExTRI2; PMID 25395162
- HES1 (hes family bHLH transcription factor 1): ExTRI2; PMID 29511449
- ARG1 (arginase 1): ExTRI2; PMID 25332236, 28801456
- YWHAQ (tyrosine 3-monooxygenase/tryptophan 5-monooxygenase activation protein theta): ExTRI2; PMID 17159145
- ACP5 (acid phosphatase 5, tartrate resistant): ExTRI2; PMID 36156247
- STAT3 (signal transducer and activator of transcription 3): ExTRI2; PMID 35847036
- NPPB (natriuretic peptide B): ExTRI2; PMID 32101357
- OCLN (occludin): ExTRI2; PMID 28690765
- MAP2K7 (mitogen-activated protein kinase kinase 7): ExTRI2 (5 up, 1 down); PMID 31708743, 30963560
- HAUS3 (HAUS augmin like complex subunit 3): ExTRI2; PMID 30831269
- MAP3K2 (mitogen-activated protein kinase kinase kinase 2): ExTRI2; PMID 22658415
- F7 (coagulation factor VII): ExTRI2; PMID 22402494
- FOXO3 (forkhead box O3): ExTRI2; PMID 35142084
- LCN2 (lipocalin 2): ExTRI2; PMID 35847036
- MUL1 (mitochondrial E3 ubiquitin protein ligase 1): ExTRI2; PMID 34276308
- VCAM1 (vascular cell adhesion molecule 1): ExTRI2, TRRUST (5 up, 0 down); PMID 19281832, 22389387, 18227124
- STAT1 (signal transducer and activator of transcription 1): ExTRI2; PMID 21571862
- CLDN5 (claudin 5): ExTRI2; PMID 28690765
- HNF4A (hepatocyte nuclear factor 4 alpha): ExTRI2; PMID 23307400
- TP53BP1 (tumor protein p53 binding protein 1): ExTRI2; PMID 12668657
- SMAD3 (SMAD family member 3): ExTRI2; PMID 35847036
- RSAD2 (radical S-adenosyl methionine domain containing 2): ExTRI2; PMID 31757810
- MCL1 (MCL1 apoptosis regulator, BCL2 family member): ExTRI2; PMID 27196750

Repressed targets (136):
- GRIN2B (glutamate ionotropic receptor NMDA type subunit 2B): ExTRI2; PMID 25701723
- IFNB1 (interferon beta 1): ExTRI2; PMID 29800227
- MICB (MHC class I polypeptide-related sequence B): ExTRI2; PMID 36185276
- JUN (Jun proto-oncogene, AP-1 transcription factor subunit): ExTRI2, TRRUST (1 up, 6 down); PMID 10523670, 19389706
- MEF2C (myocyte enhancer factor 2C): ExTRI2 (2 up, 10 down); PMID 12040025, 30643696, 32485181, 18780762, 37446153, 26921792, 15743821, 37739049 and 5 more
- BCL2L11 (BCL2 like 11): ExTRI2 (0 up, 2 down); PMID 31242129, 26455434
- IL5 (interleukin 5): ExTRI2, TRRUST, NTNU Curated (0 up, 2 down); PMID 16922677
- MUC5AC (mucin 5AC, oligomeric mucus/gel-forming): ExTRI2 (1 up, 1 down); PMID 36301023
- TNFRSF11B (TNF receptor superfamily member 11b): ExTRI2; PMID 33000215
- BMP6 (bone morphogenetic protein 6): ExTRI2; PMID 23817620
- DACH1 (dachshund family transcription factor 1): ExTRI2 (0 up, 2 down); PMID 35732117, 27239042
- KL (klotho): ExTRI2; PMID 35847036
- THBD (thrombomodulin): ExTRI2 (0 up, 2 down); PMID 20116378
- PCK1 (phosphoenolpyruvate carboxykinase 1): ExTRI2; PMID 30988636
- MAPK1 (mitogen-activated protein kinase 1): ExTRI2 (2 up, 1 down); PMID 34339801
- NPHS1 (NPHS1 adhesion molecule, nephrin): ExTRI2; PMID 24578127
- FOXO1 (forkhead box O1): ExTRI2 (0 up, 2 down); PMID 30988636, 33492759
- DNAJB6 (DnaJ heat shock protein family (Hsp40) member B6): ExTRI2; PMID 26476842
- BDNF (brain derived neurotrophic factor): ExTRI2 (2 up, 7 down); PMID 23916482, 28154524, 26872592, 24302884, 27544482, 33400954, 27626660, 29522201
- TJP1 (tight junction protein 1): ExTRI2; PMID 28690765
- HCN4 (hyperpolarization activated cyclic nucleotide gated potassium channel 4): ExTRI2 (1 up, 1 down); PMID 31751569, 34062246
- SIRT1 (sirtuin 1): ExTRI2 (1 up, 11 down); PMID 26414199, 26619800, 37049466, 33065288, 28919365, 34276308
- CDKN2A (cyclin dependent kinase inhibitor 2A): ExTRI2, TRRUST (0 up, 4 down); PMID 18558095, 19583777
- SMAD6 (SMAD family member 6): ExTRI2; PMID 23817620
- NOS2 (nitric oxide synthase 2): ExTRI2; PMID 25424126
- TNFSF11 (TNF superfamily member 11): ExTRI2 (2 up, 1 down); PMID 24934156
- MIR206 (microRNA 206): ExTRI2 (0 up, 4 down); PMID 28548935, 34526481, 23921124, 34694913
- IL10 (interleukin 10): ExTRI2, TRRUST; PMID 17610967, 30684894
- DDIT3 (DNA damage inducible transcript 3): ExTRI2 (0 up, 4 down); PMID 25801913
- ESRRA (estrogen related receptor alpha): ExTRI2; PMID 24216484
- ADPRHL1 (ADP-ribosylhydrolase like 1): ExTRI2; PMID 34492228
- NR4A1 (nuclear receptor subfamily 4 group A member 1): ExTRI2 (1 up, 1 down); PMID 29227474
- BCLAF1 (BCL2 associated transcription factor 1): ExTRI2; PMID 29969367
- IL2 (interleukin 2): ExTRI2 (2 up, 1 down); PMID 17559812, 14722108
- HIC1 (HIC ZBTB transcriptional repressor 1): ExTRI2; PMID 17283066
- PTGS2 (prostaglandin-endoperoxide synthase 2): ExTRI2, TRRUST (1 up, 4 down); PMID 18820298, 25424126
- PTEN (phosphatase and tensin homolog): ExTRI2; PMID 22700976
- MMP1 (matrix metallopeptidase 1): ExTRI2 (1 up, 4 down); PMID 33309320, 25424126, 25515592, 20079608
- CDKN1A (cyclin dependent kinase inhibitor 1A): ExTRI2, TRRUST (2 up, 25 down); PMID 18632985, 29472596, 24896240, 18850004, 25103231, 19276356, 34276308, 26572940 and 8 more
- SLC2A4 (solute carrier family 2 member 4): ExTRI2, TRRUST (0 up, 2 down); PMID 23899560, 28688716, 25472719, 25086780
- MIR200A (microRNA 200a): ExTRI2 (0 up, 2 down); PMID 21837748
- TRPV1 (transient receptor potential cation channel subfamily V member 1): ExTRI2; PMID 25903105
- IHH (Indian hedgehog signaling molecule): ExTRI2 (0 up, 3 down); PMID 25424126, 24858276, 27741240
- SLC9A6 (solute carrier family 9 member A6): ExTRI2; PMID 29946028
- HPGD (15-hydroxyprostaglandin dehydrogenase): ExTRI2; PMID 28716915
- MAP3K1 (mitogen-activated protein kinase kinase kinase 1): ExTRI2; PMID 34526481
- ATG4B (autophagy related 4B cysteine peptidase): ExTRI2; PMID 35637410
- YY1 (YY1 transcription factor): ExTRI2; PMID 30998979
- SMPD3 (sphingomyelin phosphodiesterase 3): ExTRI2; PMID 27013100
- TNF (tumor necrosis factor): ExTRI2 (0 up, 3 down); PMID 18691615, 34526481, 19782030
- TGFB2 (transforming growth factor beta 2): ExTRI2; PMID 23817620
- NGF (nerve growth factor): ExTRI2; PMID 33400954
- TH (tyrosine hydroxylase): ExTRI2; PMID 27320207
- SMAD4 (SMAD family member 4): ExTRI2, TRRUST (0 up, 2 down); PMID 23817620
- MICA (MHC class I polypeptide-related sequence A): ExTRI2; PMID 36185276
- MIR185 (microRNA 185): ExTRI2; PMID 26747785
- CD34 (CD34 molecule): ExTRI2; PMID 33000215
- MIR873 (microRNA 873): ExTRI2; PMID 32711380
- FOXP1 (forkhead box P1): ExTRI2 (1 up, 1 down); PMID 30831269
- G6PC1 (glucose-6-phosphatase catalytic subunit 1): ExTRI2 (1 up, 1 down); PMID 30988636, 30316692
- HSD11B2 (hydroxysteroid 11-beta dehydrogenase 2): ExTRI2; PMID 35588619
- KLK3 (kallikrein related peptidase 3): ExTRI2; PMID 21242980
- IL24 (interleukin 24): ExTRI2 (0 up, 2 down); PMID 20383178
- RUBCN (rubicon autophagy regulator): ExTRI2; PMID 37640194
- CALCA (calcitonin related polypeptide alpha): ExTRI2; PMID 25903105
- BECN1 (beclin 1): ExTRI2; PMID 33280021
- MMP3 (matrix metallopeptidase 3): ExTRI2 (2 up, 3 down); PMID 33840739, 25424126, 25515592
- IL1B (interleukin 1 beta): ExTRI2; PMID 25424126
- SPRY4 (sprouty RTK signaling antagonist 4): ExTRI2 (0 up, 3 down); PMID 34339801
- MIR29A (microRNA 29a): ExTRI2 (1 up, 3 down); PMID 24578127, 26441331, 24096265
- NEDD9 (neural precursor cell expressed, developmentally down-regulated 9): ExTRI2; PMID 36604412
- VIM (vimentin): ExTRI2 (1 up, 1 down); PMID 30272277, 27295551, 27571418, 23440283
- FOS (Fos proto-oncogene, AP-1 transcription factor subunit): ExTRI2; PMID 27544482
- CXCL12 (C-X-C motif chemokine ligand 12): ExTRI2 (2 up, 1 down); PMID 34118928
- ITGA1 (integrin subunit alpha 1): ExTRI2; PMID 34874914
- HCN1 (hyperpolarization activated cyclic nucleotide gated potassium channel 1): ExTRI2 (1 up, 2 down); PMID 31923455
- SNAI2 (snail family transcriptional repressor 2): ExTRI2 (0 up, 2 down); PMID 34118928
- GLS (glutaminase): ExTRI2; PMID 35864951
- CA9 (carbonic anhydrase 9): ExTRI2, TRRUST; PMID 20110259
- ATF6 (activating transcription factor 6): ExTRI2; PMID 27239042
- MMP9 (matrix metallopeptidase 9): ExTRI2 (0 up, 3 down); PMID 20847282, 28690765, 27320207
- VEGFA (vascular endothelial growth factor A): ExTRI2, TRRUST (0 up, 6 down); PMID 19509297, 34359722, 32354322, 38018340, 29632070
- ALPP (alkaline phosphatase, placental): ExTRI2; PMID 31248594
- ATF4 (activating transcription factor 4): ExTRI2, TRRUST (0 up, 4 down); PMID 24308964, 25801913
- SOST (sclerostin): ExTRI2 (0 up, 4 down); PMID 32612176, 29544022, 27759007, 36751417
- RECK (reversion inducing cysteine rich protein with kazal motifs): ExTRI2, TRRUST; PMID 22781396
- SOD1 (superoxide dismutase 1): ExTRI2; PMID 30134825
- HMGB1 (high mobility group box 1): ExTRI2 (1 up, 3 down); PMID 26732138, 23480850, 20937823
- NOX4 (NADPH oxidase 4): ExTRI2; PMID 28690765
- HDAC9 (histone deacetylase 9): ExTRI2 (1 up, 1 down); PMID 19109424, 36185276
- PPARGC1A (PPARG coactivator 1 alpha): ExTRI2 (1 up, 1 down); PMID 31618641, 34276308, 18434626
- RAE1 (ribonucleic acid export 1): ExTRI2; PMID 36185276
- TGIF1 (TGFB induced factor homeobox 1): ExTRI2, TRRUST (1 up, 1 down); PMID 17610967
- DACH2 (dachshund family transcription factor 2): ExTRI2; PMID 19109424, 17873280
- ITGB1 (integrin subunit beta 1): ExTRI2; PMID 34874914
- DCTN6 (dynactin subunit 6): ExTRI2 (0 up, 3 down); PMID 30272277, 27295551
- AHR (aryl hydrocarbon receptor): ExTRI2; PMID 17949687
- RYR1 (ryanodine receptor 1): ExTRI2; PMID 26019235
- MEF2D (myocyte enhancer factor 2D): ExTRI2; PMID 26921792, 11433030
- MYH4 (myosin heavy chain 4): ExTRI2; PMID 19109424
- RARA (retinoic acid receptor alpha): ExTRI2; PMID 18691615
- KLF5 (KLF transcription factor 5): ExTRI2 (3 up, 1 down); PMID 33691773, 34118928
- SLC8A3 (solute carrier family 8 member A3): ExTRI2 (0 up, 3 down); PMID 31696766
- CCND1 (cyclin D1): ExTRI2 (1 up, 4 down); PMID 27333946, 24166750, 29483552
- BIK (BCL2 interacting killer): ExTRI2; PMID 31703394
- SRF (serum response factor): ExTRI2 (1 up, 3 down); PMID 22042619, 12663674
- SMAD7 (SMAD family member 7): ExTRI2; PMID 17610967
- BCL2 (BCL2 apoptosis regulator): ExTRI2 (1 up, 3 down); PMID 33019979, 33400954, 25752481, 27661135
- RUNX2 (RUNX family transcription factor 2): ExTRI2, TRRUST (0 up, 27 down); PMID 19509297, 24858276, 31248594, 25424126, 27563877, 28471397, 31310910, 27106144 and 11 more
- IL6 (interleukin 6): ExTRI2; PMID 34526481
- PPARG (peroxisome proliferator activated receptor gamma): ExTRI2 (0 up, 5 down); PMID 21605119
- BGLAP (bone gamma-carboxyglutamate protein): ExTRI2 (1 up, 2 down); PMID 31248594, 25685691, 31066043, 19594294
- GATA4 (GATA binding protein 4): ExTRI2 (0 up, 2 down); PMID 29445146
- CDK1 (cyclin dependent kinase 1): ExTRI2 (0 up, 4 down); PMID 30272277, 18498087
- LHPP (phospholysine phosphohistidine inorganic pyrophosphate phosphatase): ExTRI2; PMID 37023940
- ASCL1 (achaete-scute family bHLH transcription factor 1): ExTRI2; PMID 20599619
- TGIF2 (TGFB induced factor homeobox 2): ExTRI2, TRRUST (1 up, 1 down); PMID 17610967
- MEF2A (myocyte enhancer factor 2A): ExTRI2, TRRUST (0 up, 26 down); PMID 17179159, 10748098, 10825153, 16166628, 10487761, 12709441, 22658415, 27785754 and 10 more
- NKX2-5 (NK2 homeobox 5): ExTRI2 (0 up, 2 down); PMID 29445146
- CYP1A1 (cytochrome P450 family 1 subfamily A member 1): ExTRI2; PMID 17949687
- CREB1 (cAMP responsive element binding protein 1): ExTRI2 (0 up, 3 down); PMID 27785754, 27544482
- MMP13 (matrix metallopeptidase 13): ExTRI2, TRRUST, SIGNOR (6 up, 29 down); PMID 17656568, 19423655, 33840739, 20097749, 25424126, 31960421, 27563877, 24904057 and 9 more
- ESR1 (estrogen receptor 1): ExTRI2 (0 up, 2 down); PMID 34374436, 16051668
- ENO3 (enolase 3): ExTRI2; PMID 19109424
- CDH1 (cadherin 1): ExTRI2, SIGNOR (0 up, 6 down); PMID 25726523, 30272277, 27571418, 27295551, 23440283
- TWIST1 (twist family bHLH transcription factor 1): ExTRI2; PMID 27798109
- BMF (Bcl2 modifying factor): ExTRI2; PMID 26455434
- MAP1S (microtubule associated protein 1S): ExTRI2; PMID 26540094
- PDGFRB (platelet derived growth factor receptor beta): ExTRI2; PMID 18697203, 19952113
- WT1 (WT1 transcription factor): ExTRI2, TRRUST (0 up, 3 down); PMID 18064385
- CTNNB1 (catenin beta 1): ExTRI2 (0 up, 3 down); PMID 33164260, 30272277
- CDK2 (cyclin dependent kinase 2): ExTRI2; PMID 30272277
- HOXB13 (homeobox B13): ExTRI2, TRRUST, SIGNOR, NTNU Curated (0 up, 7 down); PMID 19013255
- TP53 (tumor protein p53): ExTRI2 (1 up, 2 down); PMID 36234785, 35312836, 31703394
- MIR148B (microRNA 148b): ExTRI2; PMID 35439761
- SLC2A1 (solute carrier family 2 member 1): ExTRI2; PMID 33164260, 32236769

Targets with no sign in the literature, given a positive sign by the database's default rules (46):
- MTOR (mechanistic target of rapamycin kinase): ExTRI2; PMID 24663010
- CDX2 (caudal type homeobox 2): ExTRI2; PMID 30257705
- KLF2 (KLF transcription factor 2): ExTRI2; PMID 21118993
- UTRN (utrophin): ExTRI2; PMID 27651778
- GNAI1 (G protein subunit alpha i1): ExTRI2; PMID 24663010
- SYNGAP1 (synaptic Ras GTPase activating protein 1): ExTRI2; PMID 36030255
- PTPA (protein phosphatase 2 phosphatase activator): TRRUST; PMID 18045992
- FN1 (fibronectin 1): ExTRI2; PMID 27571418
- FST (follistatin): ExTRI2; PMID 27651778
- HDAC2 (histone deacetylase 2): ExTRI2; PMID 27571418
- CSRP3 (cysteine and glycine rich protein 3): ExTRI2; PMID 18250163
- UCP1 (uncoupling protein 1): ExTRI2; PMID 30713114
- HSPA8 (heat shock protein family A (Hsp70) member 8): ExTRI2; PMID 31618641
- HDLBP (high density lipoprotein binding protein): ExTRI2; PMID 36516793
- IGFBP3 (insulin like growth factor binding protein 3): ExTRI2; PMID 20855290
- GAD2 (glutamate decarboxylase 2): ExTRI2; PMID 30787615
- SLC6A1 (solute carrier family 6 member 1): ExTRI2; PMID 30787615
- STAR (steroidogenic acute regulatory protein): ExTRI2; PMID 31846720
- SLC6A11 (solute carrier family 6 member 11): ExTRI2; PMID 30787615
- HDAC5 (histone deacetylase 5): ExTRI2; PMID 22360269
- HOXA11 (homeobox A11): ExTRI2; PMID 37258239
- TIMP2 (TIMP metallopeptidase inhibitor 2): ExTRI2; PMID 30145794
- CDH2 (cadherin 2): ExTRI2; PMID 23440283
- LOX (lysyl oxidase): ExTRI2; PMID 23383282
- MATN3 (matrilin 3): ExTRI2; PMID 30145794
- ACHE (acetylcholinesterase (Yt blood group)): ExTRI2; PMID 23236169
- CRABP1 (cellular retinoic acid binding protein 1): ExTRI2; PMID 15130509
- MEG3 (maternally expressed 3): ExTRI2; PMID 30156956
- CLDN2 (claudin 2): ExTRI2; PMID 29152115
- SLC22A6 (solute carrier family 22 member 6): ExTRI2; PMID 35169129
- MYH7 (myosin heavy chain 7): ExTRI2; PMID 25915937
- BHLHE41 (basic helix-loop-helix family member e41): ExTRI2; PMID 29472596
- GRN (granulin precursor): ExTRI2; PMID 31492495
- GDNF (glial cell derived neurotrophic factor): ExTRI2; PMID 23012885
- FFAR2 (free fatty acid receptor 2): ExTRI2; PMID 38199310
- MLIP (muscular LMNA interacting protein): ExTRI2; PMID 27122225
- SOX9 (SRY-box transcription factor 9): ExTRI2; PMID 27072078
- HSD3B1 (hydroxy-delta-5-steroid dehydrogenase, 3 beta- and steroid delta-isomerase 1): ExTRI2; PMID 31846720
- MLX (MAX dimerization protein MLX): ExTRI2; PMID 20383178
- SLC39A14 (solute carrier family 39 member 14): ExTRI2; PMID 38221603
- LIX1 (limb and CNS expressed 1): ExTRI2; PMID 25205686
- KLF4 (KLF transcription factor 4): TRRUST; PMID 21118993
- SIK1 (salt inducible kinase 1): ExTRI2; PMID 34276308
- VEGFD (vascular endothelial growth factor D): ExTRI2; PMID 29632070
- HDAC3 (histone deacetylase 3): TRRUST; PMID 11804585
- CCL2 (C-C motif chemokine ligand 2): ExTRI2; PMID 32323032

Regulator: HDAC4 (histone deacetylase 4)
